Schematic representation of hepatitis C virus nonstructural protein 5A induced insulin resistance
Hepatitis C virus NS5A promotes insulin resistance through IRS-1 serine phosphorylation and increased gluconeogenesis. Fahed Parvaiz, et al. World J Gastroenterol. 2015 Nov 21;21(43):12361-12369. PMC4649119, F6

Schematic representation of hepatitis C virus nonstructural protein 5A induced insulin resistance. Based on our findings, a model has been proposed that depicts various check points in the insulin signaling pathway that gets modulated by nonstructural protein 5A (NS5A) protein. The up and down arrows represent upregulation and downregulation of proteins involved in insulin signaling cascades. The blunt headed line represents the check point that gets blocked by NS5A as this protein favors serine phosphorylation of insulin receptor substrate-1 (IRS-1) while under normal conditions tyrosine phosphorylation is known to take place. HCV: Hepatitis C virus.

Candidate Homo sapiens genes, from OCR of the figure and alias matching: THRA, IRS1, GSK3B, AKT3, AKT2, THRB, AKT1
